L-histidine biosynthesis in Neisseria meningitidis serogroup A / serotype 4A (strain DSM 15465 / Z2491)

Class: Amino-acid biosynthesis

Sub-pathway: L-histidine from 5-phospho-alpha-D-ribose 1-diphosphate
Step 1 of 9: ATP phosphoribosyltransferase, gene hisG (NMA1768), UniProt P64346, EC 2.4.2.17
  1-(5-phospho-beta-D-ribosyl)-ATP + diphosphate = 5-phospho-alpha-D-ribose 1-diphosphate + ATP [RHEA:18473]
  Location: Cytoplasm
Step 1 of 9: ATP phosphoribosyltransferase regulatory subunit, gene hisZ (NMA1023), UniProt Q9JV26
  Location: Cytoplasm
  Function: Required for the first step of histidine biosynthesis. May allow the feedback regulation of ATP phosphoribosyltransferase activity by histidine (By similarity).
Step 2 of 9: Phosphoribosyl-ATP pyrophosphatase, gene hisE (NMA0807), UniProt Q9JVJ9, EC 3.6.1.31
  1-(5-phospho-beta-D-ribosyl)-ATP + H2O = 1-(5-phospho-beta-D-ribosyl)-5'-AMP + diphosphate + H(+) [RHEA:22828]
  Location: Cytoplasm
Step 3 of 9: Phosphoribosyl-AMP cyclohydrolase, gene hisI (NMA0837), UniProt Q9JVH6, EC 3.5.4.19
  1-(5-phospho-beta-D-ribosyl)-5'-AMP + H2O = 1-(5-phospho-beta-D-ribosyl)-5-[(5-phospho-beta-D-ribosylamino)methylideneamino]imidazole-4-carboxamide [RHEA:20049]
  Cofactors: Mg(2+), Zn(2+)
  Location: Cytoplasm
  Evidence for the pathway: by sequence model
Step 4 of 9: 1-(5-phosphoribosyl)-5-[(5-phosphoribosylamino)methylideneamino] imidazole-4-carboxamide isomerase, gene hisA (NMA0839), UniProt Q9JVH4, EC 5.3.1.16
  1-(5-phospho-beta-D-ribosyl)-5-[(5-phospho-beta-D-ribosylamino)methylideneamino]imidazole-4-carboxamide = 5-[(5-phospho-1-deoxy-D-ribulos-1-ylimino)methylamino]-1-(5-phospho-beta-D-ribosyl)imidazole-4-carboxamide [RHEA:15469]
  Location: Cytoplasm
Step 5 of 9: Imidazole glycerol phosphate synthase subunit HisF, gene hisF (NMA0838), UniProt Q9JVH5, EC 4.3.2.10
  5-[(5-phospho-1-deoxy-D-ribulos-1-ylimino)methylamino]-1-(5-phospho-beta-D-ribosyl)imidazole-4-carboxamide + L-glutamine = D-erythro-1-(imidazol-4-yl)glycerol 3-phosphate + 5-amino-1-(5-phospho-beta-D-ribosyl)imidazole-4-carboxamide + L-glutamate + H(+) [RHEA:24793]
  Location: Cytoplasm
  Function: IGPS catalyzes the conversion of PRFAR and glutamine to IGP, AICAR and glutamate. The HisF subunit catalyzes the cyclization activity that produces IGP and AICAR from PRFAR using the ammonia provided by the HisH subunit (By similarity).
Step 5 of 9: Imidazole glycerol phosphate synthase subunit HisH, gene hisH (NMA0840), UniProt Q9JVH3, EC 4.3.2.10, 3.5.1.2
  5-[(5-phospho-1-deoxy-D-ribulos-1-ylimino)methylamino]-1-(5-phospho-beta-D-ribosyl)imidazole-4-carboxamide + L-glutamine = D-erythro-1-(imidazol-4-yl)glycerol 3-phosphate + 5-amino-1-(5-phospho-beta-D-ribosyl)imidazole-4-carboxamide + L-glutamate + H(+) [RHEA:24793]
  L-glutamine + H2O = L-glutamate + NH4(+) [RHEA:15889]
  Location: Cytoplasm
Step 6 of 9: Imidazoleglycerol-phosphate dehydratase, gene hisB (NMA1772), UniProt P64370, EC 4.2.1.19
  D-erythro-1-(imidazol-4-yl)glycerol 3-phosphate = 3-(imidazol-4-yl)-2-oxopropyl phosphate + H2O [RHEA:11040]
  Location: Cytoplasm
  Evidence for the pathway: by sequence model
Step 7 of 9: Histidinol-phosphate aminotransferase, gene hisC (NMA1771), UniProt Q9JTH8, EC 2.6.1.9
  L-histidinol phosphate + 2-oxoglutarate = 3-(imidazol-4-yl)-2-oxopropyl phosphate + L-glutamate [RHEA:23744]
  Cofactors: pyridoxal 5'-phosphate
  Evidence for the pathway: by sequence model
Step 9 of 9: Histidinol dehydrogenase, gene hisD (NMA1770), UniProt Q9JTH9, EC 1.1.1.23
  L-histidinol + 2 NAD(+) + H2O = L-histidine + 2 NADH + 3 H(+) [RHEA:20641]
  Cofactors: Zn(2+)
  Evidence for the pathway: by sequence model
